Protoporphyrin-IX biosynthesis in Gloeothece citriformis (strain PCC 7424) (Cyanothece sp. (strain PCC 7424))

Class: Porphyrin-containing compound metabolism

Sub-pathway: 5-aminolevulinate from L-glutamyl-tRNA(Glu)
Step 1 of 2: Glutamyl-tRNA reductase, gene hemA (PCC7424_5179), UniProt B7KI42, EC 1.2.1.70
  (S)-4-amino-5-oxopentanoate + tRNA(Glu) + NADP(+) = L-glutamyl-tRNA(Glu) + NADPH + H(+) [RHEA:12344]
  Evidence for the pathway: by sequence model
Step 2 of 2: Glutamate-1-semialdehyde 2,1-aminomutase, gene hemL (PCC7424_2971), UniProt B7KA18, EC 5.4.3.8
  (S)-4-amino-5-oxopentanoate = 5-aminolevulinate [RHEA:14265]
  Cofactors: pyridoxal 5'-phosphate
  Location: Cytoplasm
  Evidence for the pathway: by sequence model

Sub-pathway: coproporphyrinogen-III from 5-aminolevulinate
Step 4 of 4: Uroporphyrinogen decarboxylase, gene hemE (PCC7424_2671), UniProt B7KKW4, EC 4.1.1.37
  uroporphyrinogen III + 4 H(+) = coproporphyrinogen III + 4 CO2 [RHEA:19865]
  Location: Cytoplasm
  Evidence for the pathway: by sequence model
